Reaction: Peptides + L-methionine = Protein-With-N-Terminal-Met + H2O
Not balanced or not checked.

The same reaction in each source database:
- ModelSEED: H2O + Protein-With-N-Terminal-Met = L-Methionine + H+ + Peptides

Names: peptidase M; 3.4.11.18-RXN.c; L-methionine aminopeptidase; MAP; methionine aminopeptidase; methionyl aminopeptidase
EC numbers: 3.4.11.18 (methionyl aminopeptidase)
Source identifiers: ModelSEED rxn18031
MetaNetX MNXR174407
